Bacillus subtilis 168: enzymatic reactions outside pathways, EC 1.2

Source: BsubCyc

Reactions:
- L-lactaldehyde + NAD+ + H2O <=> (S)-lactate + NADH + 2 H+ (EC 1.2.1.22; LACTALDDEHYDROG-RXN)
   enzyme: lactaldehyde dehydrogenase, encoded by rhaEW (BSU31220); evidence: experimental, PMID 24391637
- 1,3-bisphospho-D-glycerate + NADPH + H+ => D-glyceraldehyde 3-phosphate + phosphate + NADP+ (EC 1.2.1.13; 1.2.1.13-RXN)
   enzyme: glyceraldehyde-3-phosphate dehydrogenase, encoded by gapB (BSU29020); evidence: experimental, PMID 10799476. Note: The enzyme has a 50-fold higher catalytic efficiency with NADP+ as the cofactor compared to NAD+ [PMID 10799476].
- H+ + pyruvate + lipoamide <=> S-acetyldihydrolipoamide + CO2 (EC 1.2.4.1; PYRUVATEDECARB-RXN)
   enzyme: pyruvate dehydrogenase, encoded by pdhA (BSU14580) + pdhB (BSU14590)
- 2,5-dioxopentanoate + H2O + NAD(P)+ <=> 2-oxoglutarate + NAD(P)H + 2 H+ (EC 1.2.1; RXN-8775)
   enzyme: 2,5-dioxovalerate dehydrogenase (alpha-ketoglutaric semialdehyde dehydrogenase), encoded by ycbD (BSU02470)
- an aldehyde + NAD+ + H2O <=> a carboxylate + NADH + 2 H+ (EC 1.2.1.3; ALDHDEHYDROG-RXN)
   enzyme: putative aldehyde dehydrogenase, encoded by aldY (BSU38830)
- methylmalonate semialdehyde + coenzyme A + NAD+ + H2O <=> propanoyl-CoA + hydrogen carbonate + NADH + H+ (EC 1.2.1.27; 1.2.1.27-RXN)
   enzyme: methylmalonate-semialdehyde dehydrogenase, encoded by mmsA (BSU39760); evidence: experimental, PMID 16332250
- 4-methyl-2-oxopentanoate + coenzyme A + NAD+ <=> isovaleryl-CoA + CO2 + NADH (EC 1.2.1; 2KETO-4METHYL-PENTANOATE-DEHYDROG-RXN)
   enzyme: branched-chain alpha-keto acid dehydrogenase E2 subunit (lipoamide acyltransferase), encoded by bkdB (BSU24030)
- 4-methyl-2-oxopentanoate + a [BCAA dehydrogenase E2 protein] N6-lipoyl-L-lysine + H+ <=> a [apo BCAA dehydrogenase E2 protein] N6-S-[3-methylbutanoyl]dihydrolipoyl-L-lysine + CO2 (EC 1.2.4.4; KETOISOCAPROATE-RXN)
   enzyme: branched-chain alpha-keto acid dehydrogenase E1 subunit, encoded by bkdAA (BSU24050), bkdAB (BSU24040)
- a [BCAA dehydrogenase E2 protein] N6-lipoyl-L-lysine + (S)-3-methyl-2-oxopentanoate <=> an [apo BCAA dehydrogenase E2 protein] N6-S-[2-methylbutanoyl]dihydrolipoyl-L-lysine + CO2 (EC 1.2.4.4; METHYLVALERATE-RXN)
   enzyme: branched-chain alpha-keto acid dehydrogenase E1 subunit, encoded by bkdAB (BSU24040), bkdAA (BSU24050)
